# SahR regulon

Organism: Gluconacetobacter diazotrophicus PAl 5
Source: RegPrecise 3
Regulator type: Transcription factor
Regulation mode: repressor
Size: 3 genes in 2 operons
Method: comparative genomics reconstruction; positions are relative to the first gene's start codon

Regulated operons:
- sahR-metF. Site: ATATAAGGATGTTGTTATAT at -30 (score 5.1). Genes: sahR (Gdia_0808): Transcriptional regulator of methionine metabolism, ArsR family; metF (Gdia_0809): 5,10-methylenetetrahydrofolate reductase (EC 1.5.1.20).
- metE. Site: ATATAACAACATCCTTATAT at -366 (score 5.1). Genes: metE (Gdia_0807): 5-methyltetrahydropteroyltriglutamate--homocysteine methyltransferase (EC 2.1.1.14).

Biological process: Methionine metabolism
Effector: S-adenosylhomocysteine
Regulator family: ArsR
Regulator locus tag: Gdia_0808
Regulog: SahR - Rhodospirillales
